# MntR regulon

Organism: Rhodococcus erythropolis PR4
Source: RegPrecise 3
Regulator type: Transcription factor
Regulation mode: repressor
Size: 5 genes in 3 operons
Method: comparative genomics reconstruction; positions are relative to the first gene's start codon

Regulated operons:
- sodA. Site: TAAGTTCGGTTAACCAAACTTT at -191 (score 5.9). Genes: sodA (RER_01640): Superoxide dismutase [Mn] (EC 1.15.1.1).
- mntC-mntA-mntB. Site: ATTGTTCGGCTATACGAACTTG at -55 (score 5.2). Genes: mntC (RER_59770): Manganese ABC transporter, periplasmic-binding protein; mntA (RER_59760): Manganese ABC transporter, ATP-binding protein; mntB (RER_59750): Manganese ABC transporter, inner membrane permease protein.
- mntH. Site: AAAGTTCGGCTCCCCGAACTCT at -74 (score 6.1). Genes: mntH (RER_51720): Manganese transport protein, NRAMP family.

Biological process: Manganese homeostasis
Effector: Manganese ion, (Mn2+)
Regulator family: DtxR
Regulator locus tag: RER_26410
Regulog: MntR - Nocardiaceae
